A KEGG ortholog group

## Functional classification
- KEGG Orthology (KO) > Brite Hierarchies > Protein families: genetic information processing > Ubiquitin system
- Enzymes > 2. Transferases > 2.3  Acyltransferases > 2.3.2  Aminoacyltransferases > 2.3.2.27  RING-type E3 ubiquitin transferase
- Ubiquitin system > Ubiquitin ligases (E3) > Single Ring-finger type E3 > Other single Ring-finger type E3

The ortholog described above: E3 ubiquitin-protein ligase AIP2
KEGG ortholog K16274
Symbol: AIP2
EC: 2.3.2.27

## Genes in model organisms
- Arabidopsis thaliana (thale cress): AIP2
- Oryza sativa japonica (Japanese rice): 4347141

## References
- Zhang X et al. The AIP2 E3 ligase acts as a novel negative regulator of ABA signaling by promoting ABI3 degradation. Genes Dev 19:1532-43 (2005) doi:10.1101/gad.1318705
